# SNW1
Organism: Homo sapiens
Identifier: Q13573
Protein name: SNW domain-containing protein 1

Regulation collected from pathway and interaction resources:
1. NCOR2 (Nuclear receptor corepressor 2) activates SNW1 [CancerCellMap, Cui2007, HINT, HPRD, IntAct, Lit-BM-17, NetPath, SIGNOR, SPIKE, SignaLink3, Wang; PMID 10713164, 11509665, 14985122, 20467437, 10644367, 17145710, 23331499]
2. NOTCH1 (Neurogenic locus notch homolog protein 1) activates SNW1 [Cui2007, HINT, HPRD, Lit-BM-17, NetPath, SIGNOR, SPIKE, SignaLink3, Wang; PMID 10713164, 11404076, 15546612, 17573339, 17145710, 23331499]
3. ABL1 (Tyrosine-protein kinase ABL1) acts on SNW1 [PhosphoSite, REACH, RLIMS-P, Sparser; PMID 28666867, 31214487]
4. CDK2 (Cyclin-dependent kinase 2) acts on SNW1 [HPRD, NetworKIN, PhosphoSite, iPTMnet, phosphoELM; PMID 17570479]
5. Phosphorylation at Ser224 by CDK2 [HPRD, KEA, PhosphoSite, phosphoELM; PMID 17570479]
6. Phosphorylation at Ser232 by CDK2 [HPRD, PhosphoSite, phosphoELM]
7. Phosphorylation at Ser234 by CDK2 [HPRD, PhosphoSite, phosphoELM]
8. Phosphorylation at Tyr292 by ABL1 [PhosphoSite, REACH, RLIMS-P, Sparser; PMID 28666867, 31214487]
9. Phosphorylation at Tyr430 by ABL1 [PhosphoSite]
10. Phosphorylation at Tyr433 by ABL1 [PhosphoSite]
11. Binding partners, no direction known: ASCC2 [HPRD, SPIKE; PMID 16169070]; BICD2 [HINT, HuRI; PMID 34133714]; CIR1 [HPRD, Lit-BM-17; PMID 10644367]; CWF19L2 [HINT, HuRI, IntAct; PMID 33961781, 32296183]; DAXX [HINT, HPRD; PMID 15878163, 15604093]; EXOSC5 [HuRI, IntAct; PMID 32296183]; HDAC2 [HINT, HPRD, Lit-BM-17; PMID 10644367, 20467437]; HSPA5 [HINT, IntAct; PMID 12840015, 20467437, 32814053]; HSPB1 [HINT, Lit-BM-17; PMID 20467437, 25277244]; IKBKG [BioGRID, HuRI, IntAct; PMID 32805409, 20211142, 32296183]; ITCH [Cui2007, Wang]; LMNA [HINT, IntAct; PMID 20467437, 32814053]; MAGEA1 [CancerCellMap, Cui2007, HINT, HPRD, Lit-BM-17, Wang; PMID 15316101, 28459460]; NCOR1 [HINT, Lit-BM-17; PMID 14985122, 20467437]; NOTCH3 [CancerCellMap, Cui2007, HPRD, NetPath, SPIKE, Wang; PMID 11404076]; ODF2 [HINT, HuRI; PMID 35709258]; PABPN1 [HINT, HPRD, IntAct, Lit-BM-17; PMID 11371506, 20467437]; PNN [HINT, IntAct; PMID 18794151, 20467437, 30021884]; PPIL1 [HINT, HPRD, HuRI, IntAct; PMID 16595688, 20368803, 28076346, 28502770, 29301961, 29361316, 30705154, 30728453, 33007253, 33961781, 35705093, 36867703, 37165190, 25416956, 32296183]; RARA [HINT, HPRD, Lit-BM-17; PMID 19934264, 9632709]; RBPJL [KEGG, Wang]; RINT1 [HuRI, IntAct; PMID 25416956, 31515488, 32296183]; SAAL1 [HINT, HuRI; PMID 33961781]; SART1 [HINT, IntAct, Lit-BM-17; PMID 20467437, 22365833]; SIRT1 [IntAct, Lit-BM-17; PMID 19934264]; SKI [HINT, HPRD, Lit-BM-17; PMID 11522815, 9569025]; SMAD2 [CancerCellMap, Cui2007, HPRD, IntAct, Lit-BM-17, NetPath, SPIKE, Wang; PMID 11278756, 18729074]; SMAD3 [Cui2007, HPRD, IntAct, Lit-BM-17, NetPath, SPIKE, Wang; PMID 11278756, 18729074]; SNIP1 [HINT, IntAct, Lit-BM-17; PMID 18794151, 29360106, 29361316, 33243851, 33509932, 22365833, 26186194]; TFIP11 [HINT, HuRI, IntAct; PMID 33961781, 34133714, 25416956, 31515488, 32296183]
12. Binding partners, no direction known: THRAP3 [HINT, IntAct; PMID 18794151, 20467437]; U2AF2 [HINT, IntAct; PMID 20467437, 21460037]; XAB2 [HINT, IntAct, Lit-BM-17; PMID 33961781, 22365833]; ZNF830 [HINT, IntAct, Lit-BM-17; PMID 33961781, 22365833]

Intercellular roles and location: intracellular
SIGNOR pathways: Acute Myeloid Leukemia
NetPath pathways: Notch; Transforming growth factor beta (TGF-beta) receptor
SignaLink pathways: Receptor tyrosine kinase